# bZIP transcription factor complex, Cebpb-Ddit3
Organism: Rattus norvegicus
Complex Portal accession: CPX-62
Also called: CHOP-C/EBPbeta complex
Assembly: Heterodimer

Transcription factor complex which binds to a specific DNA consensus sequence to regulate transcription. The DNA recognition sequence depends on the composition of the bZIP dimer with the complex either binding to the preferred region of one of the partners or to a novel bZIP cognate site.. Ddit3 binding to Cebpb inhibits Cebpb homodimerisation and therefore activation of transcription of Cebpb-specific genes. Induced in response to ER stress, nutrient deprivation and certain toxins. Induces cell cycle arrest and apoptosis in response to ER stress.

Properties: Dimerization is mediated by the basic leucine-zipper (bZIP) 60-80 amino acid domain, consisting of a highly conserved DNA binding basic region and a more diversified leucine zipper dimerization region. The latter domain adopts an alpha helical structure where leucine, or leucine-like, side chains line up on the same side of the helix and interact with the alpha helix of the leucine zipper of the other family member to enable dimer formation. DNA binding specificity appears to be linked to low-affinity binding sites which guide transcription factors to their cognate target sites.

Gene Ontology: CHOP-C/EBP complex (GO:0036488); DNA-binding transcription repressor activity, RNA polymerase II-specific (GO:0001227); RNA polymerase II transcription regulatory region sequence-specific DNA binding (GO:0000977); negative regulation of transcription by RNA polymerase II (GO:0000122); nucleus (GO:0005634)

Components:
Cebpb (CCAAT/enhancer-binding protein beta, UniProt P21272), 1 copy
Ddit3 (DNA damage-inducible transcript 3 protein, UniProt Q62857), 1 copy

Evidence: physical interaction evidence used in manual assertion (ECO:0000353); intact:EBI-10634933
References: PMID 23850759, PMID 8657121